Diverse host-associated fungal systems as a dynamic source of novel bioactive anthraquinones in drug discovery: Current status and future perspectives
Diverse host-associated fungal systems as a dynamic source of novel bioactive anthraquinones in drug discovery: Current status and future perspectives. Zeinab T. Shakour, et al. J Adv Res. 2022 Jul;39:257-273. PMC9263761, F2

Polyketide pathway for the biosynthesis of AQs in fungi. Polyketide synthase condenses one acetyl-CoA and seven malonyl-CoAs by iterative decarboxylation to form a linear polyketide. The first-ring regioselective cyclization during the synthesis of AQs in fungi includes two commonly cyclizing patterns (C4-C9, and C6-C11). AT: acyltransferase, KS: β-ketosynthase, ACP: acyl carrier protein, SAT: starter unit ACP transacylase, and PT: product template.
